miRNA biogenesis
Organism: Homo sapiens. WikiPathways WP2338.
Classified as: microRNA pathway; classic metabolic pathway

microRNA biogenesis + an example of a miRBase entry.
As an example immature hsa-mir-146a is shown
 
Proteins on this pathway have targeted assays available via the CPTAC Assay Portal.

How the pathway is wired (the order is not curated; it follows the arrows of the diagram):
1. 5'; 3' is converted to 3'; 5'
2. 5'; 3' is converted to 5'; 3'
3. pri-miRNAs [nucleus] is converted to 5'; 3'
4. 5'; 3' is converted to 5'

Members (6): RAN, XPO5, DROSHA, DICER1, DGCR8, TARBP2

Compounds: GTP (HMDB0001440)

Diagram labels: Transcription; Stem-loop sequence hsa-mir-146a Accession: MI0000477 Previous: hsa-mir-146; RNA polymerase II; pre-miRNA; Cytoplasm; Nucleus; miRNA duplex; Mature sequence hsa-miR-146a-5p Accession: MIMAT0000449 Previous: hsa-miR-146;hsa-miR-146a
References:
- Wienholds E et al. (2005) MicroRNA function in animal development. FEBS Lett. PMID 16111679
- Yang JS et al. (2011) Widespread regulatory activity of vertebrate microRNA* species. RNA. PMID 21177881